Valine, leucine and isoleucine biosynthesis in Clostridium ljungdahlii DSM 13528
Subsystem of iHN637, a genome-scale metabolic model of Clostridium ljungdahlii DSM 13528. It holds 12 reactions and 15 genes.

1. Acetolactate synthase, EC 2.2.1.6
   H+ + 2 Pyruvate → (S)-2-Acetolactate + CO2  (cytosol)
   Genes: (CLJU_RS19160 and (CLJU_RS10025 and CLJU_RS10025)) or (CLJU_RS10020 or CLJU_RS11515)

2. Ketol-acid reductoisomerase (2,3-dihydroxy-3-methylbutanoate), EC 1.1.1.86, 1.1.1.383
   (R)-2,3-Dihydroxy-3-methylbutanoate + NADP+ ⇌ (S)-2-Acetolactate + H+ + NADPH  (cytosol)
   Genes: CLJU_RS10010 or CLJU_RS10005 or CLJU_RS07505

3. Dihydroxy-acid dehydratase (2,3-dihydroxy-3-methylbutanoate), EC 4.2.1.9
   (R)-2,3-Dihydroxy-3-methylbutanoate → 3-Methyl-2-oxobutanoate + H2O  (cytosol)
   Genes: CLJU_RS10015

4. 2-isopropylmalate synthase, EC 2.3.3.13
   3-Methyl-2-oxobutanoate + Acetyl-CoA + H2O → 3-Carboxy-3-hydroxy-4-methylpentanoate + CoA + H+  (cytosol)
   Genes: CLJU_RS04460

5. 2-isopropylmalate hydratase, EC 4.2.1.33
   2-Isopropylmaleate + H2O ⇌ 3-Carboxy-3-hydroxy-4-methylpentanoate  (cytosol)
   Genes: CLJU_RS04465 and leuD [CLJU_RS04470]

6. Valine transaminase, EC 2.6.1.42, 2.6.1.6
   2-Oxoglutarate + L-Valine ⇌ 3-Methyl-2-oxobutanoate + L-Glutamate  (cytosol)
   Genes: CLJU_RS04310 or CLJU_RS04620

7. Isoleucine transaminase, EC 2.6.1.42
   2-Oxoglutarate + L-Isoleucine ⇌ (S)-3-Methyl-2-oxopentanoate + L-Glutamate  (cytosol)
   Genes: CLJU_RS04310 or CLJU_RS04620

8. Leucine transaminase, EC 2.6.1.42, 2.6.1.6, 2.6.1.67
   2-Oxoglutarate + L-Leucine ⇌ 4-Methyl-2-oxopentanoate + L-Glutamate  (cytosol)
   Genes: CLJU_RS04310 or CLJU_RS04620

9. 3-isopropylmalate dehydrogenase, EC 1.1.1.85
   3-Carboxy-2-hydroxy-4-methylpentanoate + NAD+ → 3-Carboxy-4-methyl-2-oxopentanoate + H+ + NADH  (cytosol)
   Genes: CLJU_RS19450 or CLJU_RS04475

10. 3-isopropylmalate dehydratase, EC 4.2.1.33
   3-Carboxy-2-hydroxy-4-methylpentanoate ⇌ 2-Isopropylmaleate + H2O  (cytosol)
   Genes: CLJU_RS04465 and leuD [CLJU_RS04470]

11. Ketol-acid reductoisomerase (2-Acetolactate), EC 1.1.1.86
   (S)-2-Aceto-2-hydroxybutanoate + H+ + NADPH ⇌ (R)-2,3-Dihydroxy-3-methylpentanoate + NADP+  (cytosol)
   Genes: CLJU_RS10010 or CLJU_RS10005 or CLJU_RS07505

12. Dihydroxy-acid dehydratase (2,3-dihydroxy-3-methylpentanoate), EC 4.2.1.9
   (R)-2,3-Dihydroxy-3-methylpentanoate → (S)-3-Methyl-2-oxopentanoate + H2O  (cytosol)
   Genes: CLJU_RS10015

Genes: CLJU_RS19160, CLJU_RS10025, CLJU_RS10020, CLJU_RS11515, CLJU_RS10015, CLJU_RS04310, CLJU_RS04620, CLJU_RS04460, CLJU_RS19450, CLJU_RS04475, CLJU_RS04465, leuD, CLJU_RS10010, CLJU_RS10005, CLJU_RS07505